Organism: Clostridium perfringens (strain 13 / Type A)

Member: Butyrate kinase, gene buk (CPE2347), UniProt P0C2D8, EC 2.7.2.7
  butanoate + ATP = butanoyl phosphate + ADP [RHEA:13585]
  Location: Cytoplasm

Pathway: butanoate metabolism (lipid metabolism) in Clostridium perfringens (strain 13 / Type A).
